Organism: Homo sapiens
Source: Vesiclepedia, tissue

Members (415):
1. 2, A2M, AASDHPPT, ACLY, ACOT7, ACTB, ADAMTS13, ADSL, AGRN, AHCY, AHSG, AIMP2, ALB, ALDH7A1, ALDOA, ALDOC, ANXA11, ANXA2, ANXA6, APOE, APRT, ARPC1A, ARPC2, ARPC3, ARPC4, ARR3, ARRDC1, ASNS, ATP13A1, ATP1A1, ATP1B3, B3GAT3, BAG5, BASP1, BLMH, C3, C4A, C4B, C6, CA2, CACHD1, CACYBP, CAND1, CAPZA1, CCDC93, CCT6A, CD109, CD276, CD2AP, CD47
2. CD63, CD9, CDC42, CDY2A, CEP55, CFI, CFL1, CHLSN, CHMP1B, CHMP3, CHMP4B, CHMP5, CKB, CLIC1, CLSTN1, CLSTN3, CLTC, CLU, CNP, COCH, COL14A1, COL18A1, COL1A1, COL2A1, COL6A1, COPS2, CSE1L, CSTA, CTH, CYP2C9, DARS1, DCD, DDX1, DDX17, DIP2B, DIS3, DNAJA1, DNPEP, DYNC1H1, EEF1A1, EEF1A2, EEF1B2, EEF1D, EEF1E1, EEF1G, EEF2, EFTUD2, EIF2S1, EIF3D, EIF3E
3. EIF3F, EIF3H, EIF3K, EIF3M, EIF4A3, ENO1, EPRS1, ESD, EXTL2, EZR, F8, FAM98B, FARSA, FASN, FBN2, FEN1, FH, FLG2, FLNB, FLOT1, FLOT2, FN1, FRYL, FTH1, FTL, GALK1, GANAB, GAPDH, GGH, GLA, GNAI1, GNAI2, GNAS, GNPDA1, GOLGA7, GPI, GPS1, GRWD1, GSN, GSR, H2AC20, H2AC21, H2AC4, H2AX, H2AZ1, H2BC3, H2BC5, H3C11, H3C15, H4C4
4. HAPLN3, HARS1, HBA2, HEXB, HMCN1, HNRNPA2B1, HNRNPK, HPRT1, HSP90AA1, HSP90AB1, HSP90B1, HSPA1A, HSPA1B, HSPA1L, HSPA4, HSPA5, HSPA8, HSPG2, HTRA1, IGF2BP1, IGSF8, ILF2, IMPDH2, IQGAP1, IRAG2, ISOC1, IST1, ITGA5, ITGAV, ITGB1, ITIH2, KCTD12, KIF23, KPNA2, KPNB1, LAMA1, LAMA3, LAMA4, LAMA5, LAMB1, LAMC1, LAP3, LDHA, LDHB, LGALS3BP, LIN7C, LRP2, LTF, M6PR, MARCKS
5. MARCKSL1, MARS1, MDK, MFGE8, MITD1, MMP2, MOB1A, MSN, MYH9, MYL12A, MYL6, NAGLU, NIBAN2, NID1, NID2, NIF3L1, NME1, NME2, NPM1, NPTX1, NRAS, PAFAH1B1, PAICS, PARP1, PEF1, PFDN2, PGD, PGK1, PHGDH, PIP, PKM, PLOD3, PNP, POLR2E, PPAT, PPIA, PPIB, PRDX1, PRDX4, PRDX6, PRG4, PRKDC, PRMT1, PRPF19, PRSS3, PSAT1, PSMA1, PSMA2, PSMA3, PSMA4
6. PSMA5, PSMA6, PSMA7, PSMB1, PSMB2, PSMB3, PSMB4, PSMB5, PSMB6, PSMB7, PSMC2, PSMC4, PSMC6, PSMD11, PSMD13, PSMD2, PSMD6, PSMD7, PSMD8, PSME3, PTX3, PXDN, PYGL, QARS1, QSOX1, RAB10, RAB11A, RAB13, RAB14, RAB1A, RAB1B, RAB21, RAB35, RAB5C, RAB6A, RAB7A, RAB8A, RAC1, RAC3, RACGAP1, RACK1, RALA, RAN, RANBP1, RBBP4, RBBP7, RCC1, RCC2, RDX, RHOG
7. RPA1, RPL10, RPL10A, RPL11, RPL12, RPL13A, RPL15, RPL18A, RPL23, RPL26, RPL3, RPL34, RPL35, RPL35A, RPL36, RPL4, RPL5, RPL6, RPL7, RPL8, RPLP0, RPLP2, RPS11, RPS14, RPS15A, RPS16, RPS18, RPS2, RPS20, RPS24, RPS3, RPS5, RPS9, RPSA, RRAS2, RTRAF, RUVBL2, S100A8, SARS1, SCAMP3, SCAMP4, SDCBP, SEPTIN11, SEPTIN7, SERBP1, SERINC1, SERPINE2, SERPINF1, SF3A1, SHH
8. SLC16A1, SLC1A5, SLC2A1, SLC38A2, SLC3A2, SLC44A1, SLC7A5, SMOC1, SNRPA, SNRPA1, SNRPB2, SNRPD1, SOCS2, SRI, SRSF3, SRSF7, ST13, STAM2, STC2, STOM, STX4, STX7, SUPT16H, SVEP1, TGFB1, THBS1, TIMP1, TIMP2, TKT, TPI1, TPP2, TSG101, TSN, TSPAN7, TSPAN9, TTN, TUBA1B, TUBA4A, TUBB2B, TUBB3, TUBB4A, TUBB4B, TXN, UBA1, UBE2M, UBE2N, UGP2, VAMP3, VAT1, VIM
9. VPS25, VPS28, VPS4A, VPS4B, VTA1, WDR77, XRCC5, YBX1, YWHAB, YWHAE, YWHAG, YWHAH, YWHAZ, ZNF197, ZNF878

Category: Embryonic kidney cells